Maintenance of lens transparency enabled by cryaba and cryabb Drer
GO-CAM causal activity model. Organism: Danio rerio.

Activities:
1. activity of cryaba [PMID 38705506]
   is causally upstream of or within maintenance of lens transparency [PMID 38705506]

2. activity of cryabb [PMID 38705506]
   is causally upstream of or within maintenance of lens transparency [PMID 38705506]

Gene products: cryaba, cryabb